Causal activity model. Organism: Danio rerio.

1. activity of piezo1 [mutant phenotype: PMID 39729736]
   is causally upstream of vascular associated smooth muscle cell differentiation [mutant phenotype: PMID 39729736]

2. activity of piezo2a [mutant phenotype: PMID 39729736]
   is causally upstream of or within vascular associated smooth muscle cell differentiation [mutant phenotype: PMID 39729736]

Gene products: piezo1, piezo2a

Model: vascular associated smooth muscel cell differentiation enabled by piezo1 Dre and piezo2a Drer